CYFIP1
Organism: Homo sapiens
Identifier: Q7L576
Protein name: Cytoplasmic FMR1-interacting protein 1

Regulation collected from pathway and interaction resources:
RAC1 (Ras-related C3 botulinum toxin substrate 1) inhibits CYFIP1 [HINT, HPRD, SPIKE, Wang; PMID 19363480, 21107423, 36114192, 9417078, 16189514]
Signalling regulators without a cited paper, each inhibits CYFIP1: RAC2, RAC3 [Wang]
AR (Androgen receptor) regulates transcription of CYFIP1 [HTRIdb; PMID 20610535]
Binding partners, no direction known: ABI1 [HINT, IntAct, SPIKE; PMID 15048123, 26496610]; ABI2 [HINT, Lit-BM-17, Wang; PMID 19363480, 21107423, 24439376, 33961781, 36114192]; FMR1 [HPRD, Lit-BM-17, SPIKE; PMID 11438699]; GAS7 [DOMINO, SPIKE; PMID 16055720]; NCKAP1 [DIP, HINT, IntAct, Lit-BM-17, Wang; PMID 19363480, 21107423, 15294869, 15296760, 24439376, 33961781, 35271311, 36114192]

Intercellular roles and location: ecm, intracellular
NetPath pathways: T Cell Receptor (TCR)